Organism: Saccharomyces cerevisiae S288C
EC: 2.7.11.1
General function: regulation of nuclear-transcribed mRNA poly(A) tail shortening
Specific function: Activates YPK1 by phosphorylating of a threonine residue.

## Pathways
Stress-activated signalling pathways: cell wall stress test 1 (PW007861)

## Gene Ontology
Function: peptidyl-serine phosphorylation; MAPK cascade involved in cell wall organization or biogenesis; protein phosphorylation; cell cortex; endocytosis; cytoplasmic mRNA processing body assembly; regulation of nuclear-transcribed mRNA poly(A) tail shortening; protein kinase activity; late endosome to vacuole transport via multivesicular body sorting pathway; ATP binding; cytosol; protein serine/threonine kinase activity

Protein: Serine/threonine-protein kinase PKH1 (PKH1, YDR490C, UniProt Q03407); also called 3-phosphoinositide-dependent protein kinase 1